9alpha-copalyl-diphosphate diphosphate-lyase (aphidicolan-16beta-ol-forming)
KEGG reaction R06313

## Equation
9alpha-Copalyl diphosphate + H2O <=> Aphidicolan-16beta-ol + Diphosphate

## Compounds
* H2O (C00001, H2O)
* Diphosphate (C00013, H4P2O7)
* Aphidicolan-16beta-ol (C11890, C20H34O)
* 9alpha-Copalyl diphosphate (C11902, C20H36O7P2)

## Substrate-product pairs
* Aphidicolan-16beta-ol / 9alpha-Copalyl diphosphate (RC02056)

## Pathways
* Diterpenoid biosynthesis (map00904)
* Biosynthesis of secondary metabolites (map01110)

## Enzymes
* aphidicolan-16beta-ol synthase (EC 4.2.3.42)

## Orthologs
* aphidicolan-16beta-ol synthase/syn-copalyl-diphosphate synthase (ACS, K12928)

## Cross-references
* RHEA: 26216
